Malonyl-CoA biosynthesis in Salmonella typhi

Class: Lipid metabolism

Sub-pathway: malonyl-CoA from acetyl-CoA
Step 1 of 1: Acetyl-coenzyme A carboxylase carboxyl transferase subunit alpha, gene accA (STY0255), UniProt P0A1C4, EC 2.1.3.15
  N(6)-carboxybiotinyl-L-lysyl-[protein] + acetyl-CoA = N(6)-biotinyl-L-lysyl-[protein] + malonyl-CoA [RHEA:54728]
  Location: Cytoplasm
  Evidence for the pathway: by sequence model
Step 1 of 1: Acetyl-coenzyme A carboxylase carboxyl transferase subunit beta, gene accD (STY2597), UniProt Q8XFJ5, EC 2.1.3.15
  N(6)-carboxybiotinyl-L-lysyl-[protein] + acetyl-CoA = N(6)-biotinyl-L-lysyl-[protein] + malonyl-CoA [RHEA:54728]
  Cofactors: Zn(2+)
  Location: Cytoplasm
  Function: Component of the acetyl coenzyme A carboxylase (ACC) complex. Biotin carboxylase (BC) catalyzes the carboxylation of biotin on its carrier protein (BCCP) and then the CO(2) group is transferred by the transcarboxylase to acetyl-CoA to form malonyl-CoA.
  Evidence for the pathway: by sequence model
